20-O-(beta-D-glucopyranosyl)-20(S)-protopanaxadiol
Homo sapiens, Comparative Toxicogenomics Database, MeSH C482402

20-O-(beta-D-glucopyranosyl)-20(S)-protopanaxadiol results in increased activity of protein:
- CASP3 (PMID 12963989)

20-O-(beta-D-glucopyranosyl)-20(S)-protopanaxadiol results in decreased expression of mRNA:
- FGFR3 (PMID 12963989)

20-O-(beta-D-glucopyranosyl)-20(S)-protopanaxadiol results in decreased expression of protein:
- FGFR3 (PMID 12963989)

20-O-(beta-D-glucopyranosyl)-20(S)-protopanaxadiol results in increased cleavage of protein:
- PARP1 (PMID 12963989)
